Organism: Archaeoglobus fulgidus (strain ATCC 49558 / DSM 4304 / JCM 9628 / NBRC 100126 / VC-16)

Sub-pathway: L-seryl-tRNA(Sec) from L-serine and tRNA(Sec)
Step 1 of 1: Serine--tRNA ligase, gene serS (AF_2035), UniProt O28244, EC 6.1.1.11
  tRNA(Ser) + L-serine + ATP = L-seryl-tRNA(Ser) + AMP + diphosphate + H(+) [RHEA:12292]
  tRNA(Sec) + L-serine + ATP = L-seryl-tRNA(Sec) + AMP + diphosphate + H(+) [RHEA:42580]
  Location: Cytoplasm
  Function: Catalyzes the attachment of serine to tRNA(Ser). Is also able to aminoacylate tRNA(Sec) with serine, to form the misacylated tRNA L-seryl-tRNA(Sec), which will be further converted into selenocysteinyl-tRNA(Sec).
  Evidence for the pathway: by sequence model

Pathway: selenocysteinyl-tRNA(Sec) biosynthesis (aminoacyl-trna biosynthesis) in Archaeoglobus fulgidus (strain ATCC 49558 / DSM 4304 / JCM 9628 / NBRC 100126 / VC-16).
